Automatic matches of the figure's words to Homo sapiens gene names (unchecked): SOX9, COL2A1, RUNX2, PTH, IHH

Caption: The role of the canonical Wnt, Ihh, Bmp and PTH/PTHrP signaling pathways in regulating the differentiation of mesenchymal precursors. The Wnt canonical pathway and Ihh, Bmp, PTH/PTHrP pathways control the commitment of mesenchymal precursors and also the differentiation of osteoblasts/osteocytes. Though these processes, they regulate the osteoblastogenesis and bone remodeling.
Paper: Wnt and the Wnt signaling pathway in bone development and disease. Yiping Wang, et al. Front Biosci (Landmark Ed). ;19:379-407. PMC4000238, Figure 2
Pathway figure: The canonical Wnt, Ihh, Bmp and PTH/PTHrP signaling pathways in regulating the differentiation of mesenchymal precursors
